Organism: Rattus norvegicus
Source: CORUM 5.0

Subunits:
Gucy1a1
Gucy1b1

Complex: Gucy1a1-Gucy1b1 complex